5-amino-2-ethoxy-N-(3-trifluoromethylphenyl)benzamide
organism not stated, Comparative Toxicogenomics Database, MeSH C559679

5-amino-2-ethoxy-N-(3-trifluoromethylphenyl)benzamide results in decreased activity of protein:
- PTGS1 (PMID 21372527)
